Pathway figure: NF-Y activates genes of metabolic pathways altered in cancer cells.
Paper: NF-Y activates genes of metabolic pathways altered in cancer cells. Paolo Benatti, et al. Oncotarget. 2016 Jan 12;7(2):1633-1650. PMC4811486, F5
Text mining of the figure suggests these Homo sapiens genes: PHGDH, PSAT1, GFPT1, SHMT1, CAD, MTHFD1L, PPAT, MTHFD2, MTHFD2L, GLS, MTHFR, DHFR, SLC18A1, SLC25A32, GART, ATIC, GCSH, PSPH, DLD, GLDC, AMT, SHMT2, SLC1A5, SLC3A2, GC, PFAS, GLUD1, NNT, GOT1, GOT2, GPT, ME1, ME2

Caption: A. Genes of the SOCG (Serine, One Carbon, Glycine) pathway are shown with the expression levels after inactivation of NF-Y, and the presence of NF-Y binding as in Fig. . B. qRT-PCR evaluation of expression levels of PHGDH, PSAT1, PSPH, SHMT1 after inactivation of NF-YB in Hela cells. The average −/+ SD of three biological replicates is represented (*p<0.05).
